CF101
organism not stated, Comparative Toxicogenomics Database, MeSH C478920

Interactions in context:
- CF101 binds to and results in increased activity of ADORA3 protein (PMID 17101059)
